Organism: Homo sapiens

Regulation collected from pathway and interaction resources:
- AR (Androgen receptor) regulates transcription of [this gene product] [HTRIdb; PMID 20610535]

Intercellular roles and location: intracellular

Target: FBXO48
Identifier: Q5FWF7
Protein name: F-box only protein 48